Lsamp (MGI:MGI:1261760)
Organism: Mus musculus
Type: Gene Ontology causal activity model

Annotated activities:
- Lsamp acts causally upstream of or within locomotory exploration behavior [PMID 18199495]